EC 1.1.1.399: 2-oxoglutarate reductase (BRENDA)
Synonyms: alpha-ketoglutarate reductase, alphaKG reductase, OGR, serA
BRENDA pathways: glutamate and glutamine metabolism
MetaCyc pathways: L-glutamate degradation V (via hydroxyglutarate); L-glutamate degradation XI (reductive Stickland reaction)

Zhao, G.; Winkler, M.E. A novel alpha-ketoglutarate reductase activity of the serA-encoded 3-phosphoglycerate dehydrogenase of Escherichia coli K-12, and its possible implications for human 2-hydroxyglutaric aciduria (1996), J. Bacteriol., 178, 232-239.
Organisms: Escherichia coli
Natural substrates and products: (R)-2-hydroxyglutarate + NAD+ <=> 2-oxoglutarate + NADH + H+; 2-oxoglutarate + NADH + H+ <=> (R)-2-hydroxyglutarate + NAD+
Inhibitors (-): 3-phosphoglycerate (noncompetitive inhibition); D-2-hydroxyglutaric acid (competitive inhibition); glycine; L-serine (noncompetitive inhibition)
Ki: 0.0054 mM for L-serine (at pH 7.5 and 37°C); 0.37 mM for D-2-hydroxyglutaric acid (at pH 7.5 and 37°C); 12.7 mM for 3-phosphoglycerate (at pH 7.5 and 37°C)
IC50: 0.0076 mM for L-serine (at pH 7.5 and 37°C)
KM: 0.088 mM for 2-oxoglutarate (at pH 7.5 and 37°C)
kcat: 33.3 s-1 for 2-oxoglutarate (at pH 7.5 and 37°C)
kcat/KM: 380 mM-1 s-1 for 2-oxoglutarate (at pH 7.5 and 37°C)
Specific activity: 3.27 µmol/min/mg (crude extract, at pH 7.5 and 37°C); 9.7 µmol/min/mg (after 3fold purification, at pH 7.5 and 37°C)
Subunits: x * 46000, SDS-PAGE
Molecular weight: 46000 Da (x * 46000, SDS-PAGE)
Thermal stability: 40 °C (the enzyme remains stable after 3 min incubation between 0 and 40°C, while 3 min at 45, 50 and 60°C leads to about 40, 70, and 100% loss of activity)
Cloning: expressed in Escherichia coli JM105 cells
Purification: DEAE-cellulose column chromatography, hydroxyapatite column chromatography, and 5'-AMP-Sepharose affinity column chromatography
Names used: alphaKG reductase; serA

Gharbia, S.; Shah, H. Isolation, purification and characterisation of 2-oxoglutarate reductase from Fusobacterium nucleatum (1991), FEMS Microbiol. Lett., 80, 283-288.
Organisms: Fusobacterium nucleatum
Natural substrates and products: (R)-2-hydroxyglutarate + NAD+ <=> 2-oxoglutarate + NADH + H+; 2-oxoglutarate + NADH + H+ <=> (R)-2-hydroxyglutarate + NAD+
Substrates and products: no activity with oxaloacetate, pyruvate, 2-oxobutyrate and glyoxylate
Cofactors: NADH (the enzyme is almost entirely specific towards NADH)
Inhibitors (-): 2,2'-dipyridyl disulfide
KM: 0.000004 mM for NADH (at pH 7.5 and 25°C); 0.000064 mM for 2-oxoglutarate (at pH 7.5 and 25°C)
Subunits: x * 68000, SDS-PAGE
Molecular weight: 68000 Da (x * 68000, SDS-PAGE)
Thermal stability: 45-60 °C (the enzyme is stable at 45°C for 10 min, 70% of its activity is lost at 50°C, 5% of the original activity is retained at 55°C, while incubation at 60°C abolishes all activity)
Purification: Sepharose-4B-(glutathione-2-pyridyl disulfide) column chromatography
Names used: serA

Gharbia, S.; Shah, H. Glutamate dehydrogenase and 2-oxoglutarate reductase electrophoretic patterns and deoxyribonucleic acid-deoxyribonucleic acid hybridization among human oral isolates of Fusobacterium nucleatum (1989), Int. J. Syst. Bacteriol., 39, 467-470.
Organisms: Fusobacterium nucleatum
Natural substrates and products: (R)-2-hydroxyglutarate + NAD+ <=> 2-oxoglutarate + NADH + H+; 2-oxoglutarate + NADH + H+ <=> (R)-2-hydroxyglutarate + NAD+
Names used: OGR

Lerud, R.; Whiteley, H. Purification and properties of alpha-ketoglutarate reductase from Micrococcus aerogenes (1971), J. Bacteriol., 106, 571-577.
Organisms: Micrococcus aerogenes, Micrococcus aerogenes 228
Natural substrates and products: (R)-2-hydroxyglutarate + NAD+ <=> 2-oxoglutarate + NADH + H+ [Micrococcus aerogenes, Micrococcus aerogenes 228]; 2-oxoglutarate + NADH + H+ <=> (R)-2-hydroxyglutarate + NAD+ [Micrococcus aerogenes, Micrococcus aerogenes 228]
Substrates and products: NADPH is oxidized in the presence of 2-oxoglutarate. The rate of this reaction is 3 to 4% of that observed with NADH [Micrococcus aerogenes, Micrococcus aerogenes 228]; oxaloacetate, pyruvate, 2-oxobutyrate, 2-oxoisovalerate, and glyoxalate are not reduced by the enzyme [Micrococcus aerogenes, Micrococcus aerogenes 228]
Cofactors: NADH [Micrococcus aerogenes]
Activators (+): sodium acetate, acetyl phosphate, acetyl coenzyme A, glutamate, histidine, adenosine mono-, di-, and triphosphates, dithiothreitol, N-ethylmaleimide or iodoacetate at a concentration of 0.01-1 mM have no effect on the rate of the reaction [Micrococcus aerogenes]
Inhibitors (-): 2-oxoglutarate (inhibitor of the reverse reaction) [Micrococcus aerogenes]
KM: 0.12 mM for 2-oxoglutarate (at pH 6.5 and 25°C) [Micrococcus aerogenes]; 0.3 mM for NADH (at pH 6.5 and 25°C) [Micrococcus aerogenes]; 1 mM for NAD+ (at pH 8.5 and 25°C) [Micrococcus aerogenes]; 10 mM for (R)-2-hydroxyglutarate (at pH 8.5 and 25°C) [Micrococcus aerogenes]
Subunits: homodimer (2 * 36000-40000, SDS-PAGE) [Micrococcus aerogenes]
Molecular weight: 74000-78000 Da (gel filtration) [Micrococcus aerogenes]
Storage: -20°C, high protein concentrations (1 mg/ml or more), several months, no loss of activity [Micrococcus aerogenes]; 0°C, high protein concentrations (1 mg/ml or more), several weeks, no loss of activity [Micrococcus aerogenes]
Purification: ammonium sulfate precipitation and hydroxylapatite column chromatography [Micrococcus aerogenes]
Names used: alpha-ketoglutarate reductase [Micrococcus aerogenes]

Gharbia, S.E.; Shah, H.N. Identification of Fusobacterium species by the electrophoretic migration of glutamate dehydrogenase and 2-oxoglutarate reductase in relation to their DNA base composition and peptidoglycan dibasic amino acids (1990), J. Med. Microbiol., 33, 183-188.
Organisms: Filifactor alocis, Fusobacterium gonidiaformans, Fusobacterium mortiferum, Fusobacterium naviforme, Fusobacterium necrogenes, Fusobacterium necrophorum, Fusobacterium nucleatum, Fusobacterium periodonticum, Fusobacterium russii, Fusobacterium simiae, Fusobacterium ulcerans, Fusobacterium varium, [Eubacterium] sulci
Natural substrates and products: (R)-2-hydroxyglutarate + NAD+ <=> 2-oxoglutarate + NADH + H+ [Fusobacterium nucleatum, Fusobacterium mortiferum, Fusobacterium varium, Fusobacterium necrophorum, Fusobacterium periodonticum, Fusobacterium russii, Fusobacterium simiae, [Eubacterium] sulci, Fusobacterium ulcerans, Filifactor alocis, Fusobacterium gonidiaformans, Fusobacterium naviforme, Fusobacterium necrogenes]; 2-oxoglutarate + NADH + H+ <=> (R)-2-hydroxyglutarate + NAD+ [Fusobacterium nucleatum, Fusobacterium mortiferum, Fusobacterium varium, Fusobacterium necrophorum, Fusobacterium periodonticum, Fusobacterium russii, Fusobacterium simiae, [Eubacterium] sulci, Fusobacterium ulcerans, Filifactor alocis, Fusobacterium gonidiaformans, Fusobacterium naviforme, Fusobacterium necrogenes]
Names used: OGR [Fusobacterium nucleatum, Fusobacterium mortiferum, Fusobacterium varium, Fusobacterium necrophorum, Fusobacterium periodonticum, Fusobacterium russii, Fusobacterium simiae, [Eubacterium] sulci, Fusobacterium ulcerans, Filifactor alocis, Fusobacterium gonidiaformans, Fusobacterium naviforme, Fusobacterium necrogenes]